Data on one enzyme class from the literature (BRENDA)
Reaction: Preferential cleavage: Tyr-/-, Phe-/-, Leu-/-; little action on Trp--/-

Substrates and products:
- N-acetyl-L-Phe ethyl ester + H2O -> N-acetyl-L-Phe + ethanol; Metridium senile [Gibson 1969]
- N-acetyl-L-Trp ethyl ester + H2O -> N-acetyl-L-Trp + ethanol; Metridium senile [Gibson 1969]
- N-acetyl-L-Tyr ethyl ester + H2O -> N-acetyl-L-Tyr + ethanol; Metridium senile [Gibson 1969]
- N-acetyl-L-Tyr methyl ester + H2O -> N-acetyl-L-Tyr + methanol; Metridium senile [Gibson 1969]

Inhibitors (-):
- DFP; Metridium senile [Gibson 1969]
- indole (strong, competitive); Metridium senile [Gibson 1969]
- L-(1-tosylamido-2-phenyl)ethyl chloromethyl ketone; Metridium senile [Gibson 1969]

Source tissue:
- stomach; Metridium senile [Gibson 1969]

Enzyme: EC 3.4.21.3: metridin.
Class: Hydrolases > Acting on peptide bonds (peptidases) > Serine endopeptidases
Synonyms: metridium proteinase A, proteinase, Metridium A, proteinase, sea anemone, sea anemone protease A, sea anemone proteinase A
Protein:
- Metridium senile [Gibson 1969]

References:
[Gibson 1969] Gibson, D.; Dixon, G.H. Chymotrypsin-like proteases from the sea anemone, Metridium senile (1969), Nature, 222, 753-756.